sargachromanol G
Homo sapiens, Comparative Toxicogenomics Database, MeSH C577249

Interactions in context:
- sargachromanol G inhibits the reaction [IL1B protein affects the localization of NFKB1 protein] (PMID 22727857)
- sargachromanol G inhibits the reaction [IL1B protein affects the localization of RELA protein] (PMID 22727857)
- sargachromanol G inhibits the reaction [IL1B protein results in decreased expression of TNFRSF11B protein] (PMID 22727857)
- sargachromanol G inhibits the reaction [IL1B protein results in increased degradation of NFKBIA protein] (PMID 22727857)
- sargachromanol G inhibits the reaction [IL1B protein results in increased expression of IL6 protein] (PMID 22727857)
- sargachromanol G inhibits the reaction [IL1B protein results in increased expression of PTGS2 protein] (PMID 22727857)
- sargachromanol G inhibits the reaction [IL1B protein results in increased expression of TNFSF11 protein] (PMID 22727857)
- sargachromanol G inhibits the reaction [IL1B protein results in increased phosphorylation of MAPK1 protein] (PMID 22727857)
- sargachromanol G inhibits the reaction [IL1B protein results in increased phosphorylation of MAPK3 protein] (PMID 22727857)
- sargachromanol G inhibits the reaction [IL1B protein results in increased secretion of Dinoprostone] (PMID 22727857)
